electron-transferring-flavoprotein dehydrogenase
KEGG ortholog K00311
Symbol: ETFDH
EC: 1.5.5.1

## Diseases
* Glutaric acidemia (H00178)
* Secondary hyperammonemia (H01400)

## Functional classification
* KEGG Orthology (KO) > Not Included in Pathway or Brite > Unclassified: metabolism > Enzymes with EC numbers
* Enzymes > 1. Oxidoreductases > 1.5  Acting on the CH-NH group of donors > 1.5.5  With a quinone or similar compound as acceptor > 1.5.5.1  electron-transferring-flavoprotein dehydrogenase

## Genes in model organisms
* Homo sapiens (human): ETFDH
* Mus musculus (house mouse): Etfdh
* Drosophila melanogaster (fruit fly): Etf-QO
* Caenorhabditis elegans (nematode): let-721
* Saccharomyces cerevisiae (budding yeast): CIR2
* Arabidopsis thaliana (thale cress): ETFQO
* Rattus norvegicus (rat): Etfdh
* Danio rerio (zebrafish): etfdh
* Schizosaccharomyces pombe (fission yeast): cir2
* Oryza sativa japonica (Japanese rice): ETF-QO
* Pseudomonas aeruginosa PAO1: PA2953

## Cross-references
* COG: COG0644
* GO: 0004174

## References
* Goodman SI et al. Molecular cloning and expression of a cDNA encoding human electron transfer flavoprotein-ubiquinone oxidoreductase. Eur J Biochem 219:277-86 (1994) PMID:8306995
